EC 3.6.1.57: UDP-2,4-diacetamido-2,4,6-trideoxy-beta-L-altropyranose hydrolase

Reaction catalysed:
- UDP-2,4-diacetamido-2,4,6-trideoxy-beta-L-altrose + H2O = 2,4-diacetamido-2,4,6-trideoxy-beta-L-altrose + UDP + H(+)
Other names: UDP-6-deoxy-AltdiNAc hydrolase
Comments:
- The enzyme is involved in biosynthesis of pseudaminic acid.
Class: Hydrolases (EC 3.-.-.-) > Acting on acid anhydrides (EC 3.6.-.-) > In phosphorus-containing anhydrides (EC 3.6.1.-)
Rhea reactions: UDP-2,4-diacetamido-2,4,6-trideoxy-beta-L-altrose + H2O = 2,4-diacetamido-2,4,6-trideoxy-beta-L-altrose + UDP + H(+) (RHEA:31803)
Cofactors recorded on its proteins: Mg(2+) (1)

Swiss-Prot proteins (3 in 3 organisms):
- Campylobacter jejuni subsp. jejuni serotype O:2 (strain ATCC 700819 / NCTC 11168): pseG (Q0P8U5)
- Campylobacter jejuni subsp. jejuni serotype O:23/36 (strain 81-176): pseG (A1W0U6)
- Helicobacter pylori (strain ATCC 700392 / 26695) (Campylobacter pylori): HP_0326 (O25093)
